Compound: D-Mannosamine
KEGG compound C03570
Also called: 2-Amino-2-deoxy-D-mannose

## Properties
Formula: C6H13NO5
Exact mass: 179.0794
Mol weight: 179.1711

## Classification
Compounds with biological roles > Carbohydrates > Monosaccharides > Amino sugars

## Cross-references
CAS: 14307-02-9
PubChem: 6362
ChEBI: 62324 62325
PDB-CCD: 95Z[PDBj]
3DMET: B04903
NIKKAJI: J133.219H
